Organism: Phoma sp. MF5453
Core enzymes: HR-PKS, HR-PKS

Genes, in cluster order
- mfpks1 (AMY15057.1; 2605 aa, -): polyketide synthase SQTKS
- mfM1 (AMY15058.1; 386 aa, +): copper dependent oxygenase MfM1
- mfM2 (AMY15059.1; 563 aa, +): major facilitator superfamily transporter MfM2
- mfM3 (AMY15060.1; 339 aa, -): short-chain dehydrogenase/reductase MfM3
- mfM4 (AMY15061.1; 496 aa, +): acyltransferase MfM4
- mfM5 (AMY15062.1; 228 aa, -): transcription factor MfM5
- mfM6 (AMY15063.1; 547 aa, +): major facilitator superfamily transporter MfM6
- mfM7 (AMY15064.1; 729 aa, +): phenylalanine ammonia-lyase MfM7
- mfM8 (AMY15065.1; 320 aa, -): esterase MfM8
- mfM9 (AMY15066.1; 541 aa, -): CoA ligase MfM9
- mfM10 (AMY15067.1; 595 aa, +): hydrolase MfM10
- mfpks2 (AMY15068.1; 2561 aa, +): polyketide synthase SQHKS
- mfR1 (AMY15069.1; 297 aa, -): 2OG-Fe(II)-dependent dioxygenase MfR1
- mfR2 (AMY15070.1; 293 aa, +): 2OG-Fe(II)-dependent dioxygenase MfR2
- mfR3 (AMY15071.1; 465 aa, -): citrate synthase MfR3
- mfR4 (AMY15072.1; 468 aa, +): acyltransferase MfR4
- mfR5 (AMY15073.1; 523 aa, -): major facilitator superfamily transporter MfR5
- mfR6 (AMY15074.1; 419 aa, +): squalene synthase MfR6

References: PMID 27056201, doi:10.1039/c6cc02130a

The cluster makes squalestatin S1 (FunBGCs FBGC00107).